# GAL3 regulon

Organism: Saccharomyces cerevisiae S288c
Source: YEASTRACT+
Targets: 88 genes: 4 with DNA binding evidence, 84 with expression evidence, 0 with both
Sign: positive means that the factor raises the gene's expression

Chip-on-chip (direct evidence; Harbison 2004, PMID 15343339). Strain S288c. Condition: YPD medium; mid-log phase. Genes bound (4):
MRX10, YFL040W, ERJ5, KEG1

Microarray analysis - WT vs TF Deletion (indirect evidence; Reimand 2010, PMID 20385592). Strain BY4741; S288C; R1158. Condition: Standard YPD conditions Dataset ewxtracted from The Longhorn Array Database (LAD). Transcription factor gene deletion. Genes negatively regulated (36):
PHO5, BIK1, SIT1, ZRT1, OLE1, VTH1, NRE1, RIX7, SMF3, TIS11, SPE4, GID11, YLR161W, PDR8, YLR297W, PSY3, APT1, SPO20, MSS1, RSF1, RCH1, FET3, NDE1, YMR181C, RPL16B,
AQR1, FRE4, YNR061C, MDH2, IZH4, IZH2, RFM1, DGK1, FRE3, TAF3, NET1

Microarray analysis - WT vs TF Deletion (indirect evidence; Reimand 2010, PMID 20385592). Strain BY4741; S288C; R1158. Condition: Standard YPD conditions Dataset ewxtracted from The Longhorn Array Database (LAD). Transcription factor gene deletion. Genes positively regulated (48):
OPY1, GPX2, YPT10, SLX5, GCV1, BMH2, INO2, DOT1, VHR2, YER152C, YFR006W, PEX14, YCK1, CRP1, RPN10, SMU2, PET191, NNF1, BAT2, CWP1, PHD1, PTR2, HIF1, MLO50, ICT1,
TOS4, CPR6, CAR2, YOX1, SOK2, MUB1, GCV2, CLN1, DSK2, PCL1, RHO5, ATG19, CSI2, STI1, CDC21, SLK19, SCP1, HSP82, SVS1, ALD6, LGE1, SWI1, ETR1

Systematic name: YDR009W
Product: transcriptional regulator GAL3
